Relations of Homo sapiens MRM1 in Comparative Toxicogenomics Database, through Pathway Commons
Pathway Commons computed the links between genes from records about chemicals. Many just mean that two genes share a chemical or a treatment in the cited papers.

MRM1 is affected by 4,4'-sulfonyldiphenol [PMID 31601247]; CGP 52608 [PMID 28238834]; N(alpha)-methyl-L-tryptophan [PMID 31054353]; N-methyl-4-phenylpyridinium [PMID 24810058]; benzo[a]pyrene [PMID 20106945, 27901495]; bis(2-ethylhexyl) phthalate [PMID 31163220]; cisplatin [PMID 27392435]; copper(II) sulfate [PMID 19549813]; cylindrospermopsin [PMID 24921660]; iron dichloride [PMID 35984750]; perfluorooctanoic acid [PMID 26879310]; ribonucleotide; sunitinib [PMID 31533062]; trichostatin A [PMID 28542535]; tris(2-butoxyethyl) phosphate [PMID 29024780]; urethane [PMID 28818685].
MRM1 is in a complex with RORA.